putative membrane protein
KEGG ortholog K08993
Symbol: yhhL

## Functional classification
* KEGG Orthology (KO) > Not Included in Pathway or Brite > Poorly characterized > General function prediction only

## Genes in model organisms
* Escherichia coli K-12 MG1655: yhhL
* Pseudomonas aeruginosa PAO1: PA1042

## Cross-references
* COG: COG3776
